Candidate Homo sapiens genes, from OCR of the figure and alias matching: CPE, PCSK2, TRH, CSHL1, GHRH, PCSK1, PRL, TGFB1, VEGFA

Caption: Canonical pathway network analysis. Shaded color indicates differentially expressed genes (P < 0.005). Non-shaded color indicates genes added from the Ingenuity Knowledge Base (Ingenuity Pathway, Ingenuity Systems, Inc., Redwood City, CA). Arrowheads symbolize action-on. Labels of interaction or relationship: A = Activation, E = Expression (includes metabolism or synthesis for chemicals), I = Inhibition, L = Molecular Cleavage, LO = Localization, T= Transcription. The number in parenthesis for each interaction indicates the number of published references in the Ingenuity Knowledge Base that support the particular interaction.
Paper: Forms of selenium in vitamin–mineral mixes differentially affect the expression of genes responsible for prolactin, ACTH, and α-MSH synthesis and mitochondrial dysfunction in pituitaries of steers grazing endophyte-infected tall fescue. Qing Li, et al. J Anim Sci. 2019 Feb;97(2):631-643. PMC6358228, F1
Pathway figure: Canonical pathway network analysis
